Possible Homo sapiens genes, matched automatically to the figure's text: TH, DDC, CP

Caption: Proposed cuticle pigmentation and sclerotization metabolic pathway in T. castaneum. TH, tyrosine hydroxylase; DOPA, 3,4-dihydroxyphenylalanine; Dopamine, 3,4-dihydroxyphenethylamine; Ebony, N-β-alanyldopamine synthase; NBADH, N-β-alanyldopamine hydrolase; DCE, dopachrome conversion enzyme; Lac2, laccase 2; CP, cuticle protein(s). The solid and dotted lines represent proposed major and minor reactions for cuticle tanning in Tribolium.
Paper: Molecular and Functional Analyses of Amino Acid Decarboxylases Involved in Cuticle Tanning in Tribolium castaneum. Yasuyuki Arakane, et al. J Biol Chem. 2009 Jun 12;284(24):16584-16594. PMC2713571, FIGURE 1
Pathway figure: Proposed cuticle pigmentation and sclerotization metabolic pathway in T
